Complex: Beta-catenin-Cadherin-LAR complex
Organism: Rattus norvegicus
Source: CORUM 5.0

Subunits:
Cdh2
Ctnnb1
Ptprf